Caption: Crosstalk between mitochondria and peroxisome: the pathogenic Mtb enters into the macrophage cells via different PRRs like mannose receptor (MRs) or TLRs. After phagocytosis, Mtb modulates cellular oxidative stress mechanisms. Inside the mitochondria, NOX2 generates the superoxide radicals during the ETC cycle. These superoxide radicals are then metabolized to hydrogen peroxide by superoxide dismutase. Anti-oxidant enzyme catalase eventually breaks down the toxic H2O2 into water and molecular oxygen. This phenomenan helps to increase the bacillary count inside the cells. In peroxisomes, the bacteria metabolize the stored fatty acids and lipids for its survival. During the peroxisomal β- fatty acid oxidation, acyl CoA oxidases, and other peroxisomal oxidases metabolizes the very long chain fatty acids (VLCFA) into short chain fatty acids (SCHFA) and acetylCoA. The SCHFA is exported into the mitochondria for further metabolism to generate ATP. The acetyl CoA is used as an intermediate molecule in the glyoxylate shunt pathway. In addition to generation of SCHFA, cellular ROS is formed which is further catalyzed by the array of anti-oxidant enzymes in peroxisomes like catalase, glutathione peroxidise (GPX), and so on. This phenomenon further provides a favorable niche for the bacilli to survive.
Paper: Peroxisomes and Oxidative Stress: Their Implications in the Modulation of Cellular Immunity During Mycobacterial Infection. Geetanjali Ganguli, et al. Front Microbiol. 2019;10:1121. PMC6587667, F3
Pathway figure: Crosstalk between mitochondria and peroxisome: the pathogenic Mtb enters into the macrophage cells via different PRRs like mannose receptor (MRs) or TLRs
